Organism: Homo sapiens

Regulation collected from pathway and interaction resources:
E2F4 (Transcription factor E2F4) regulates transcription of [this gene product] [HTRIdb; PMID 17531812]

Intercellular roles and location: intracellular, transmembrane

Target: B3GALT1
Identifier: Q9Y5Z6
Protein name: Beta-1,3-galactosyltransferase 1